MNXR169092: reaction in the MetaNetX namespace

Reaction: guanosine(1145) in 16S rRNA + S-adenosyl-L-methionine = 2'-O-methylguanosine(1145) in 16S rRNA + S-adenosyl-L-homocysteine
Not balanced or not checked.
Compounds:
- guanosine(1145) in 16S rRNA (MNXM1090393; rheaG:11909)
- S-adenosyl-L-methionine (MNXM1363767; chebi:59789), C15H23N6O5S, charge 1, SMILES C[S+](CC[C@H]([NH3+])C(=O)[O-])C[C@H]1O[C@@H](N2C=NC3=C2N=CN=C3N)[C@H](O)[C@@H]1O
- 2'-O-methylguanosine(1145) in 16S rRNA (MNXM1090394; rheaG:11910)
- S-adenosyl-L-homocysteine (MNXM1102167; chebi:57856), C14H20N6O5S, charge 0, SMILES NC1=NC=NC2=C1N=CN2[C@@H]1O[C@H](CSCC[C@H]([NH3+])C(=O)[O-])[C@@H](O)[C@H]1O

The same reaction in each source database:
- Rhea 47776: guanosine(1145) in 16S rRNA + S-adenosyl-L-methionine = 2'-O-methylguanosine(1145) in 16S rRNA + S-adenosyl-L-homocysteine + H(+)
